MNXR145630: Maltodextrin glucosidase isomaltose

Reaction: isomaltose + H2O = 2 D-glucose
Mass and charge balanced.
EC numbers: 3.2.1.10 (oligo-1,6-glucosidase)

The same reaction in each source database:
- BiGG MLTG7 (Maltodextrin glucosidase isomaltose): 2 D-Glucose = H2O H2O + Isomaltose C12H22O11
- BiGG r0390 (Isomaltose 6-alpha-D-glucanohydrolase Starch and sucrose metabolism): 2 D-Glucose = H2O H2O + Isomaltose
- BiGG r0390_1 (Isomaltose 6-Alpha-D-Glucanohydrolase): 2 D-Glucose = H2O H2O + Isomaltose C12H22O11
- ModelSEED rxn01259 (Isomaltose 6-alpha-D-glucanohydrolase; MLTG7; Maltodextrin glucosidase (isomaltose)): H2O + Brachiose = 2 D-Glucose
- VMH ISOMALT: Water + Isomaltose,  Brachiose => 2 D-glucose
- VMH r0390: Water + Isomaltose,  Brachiose => 2 D-glucose
